RHEA:75575: 11-O-acetylcyathatriol + A = 11-O-acetylcyathin A3 + AH2

Left side:
- 11-O-acetylcyathatriol: CHEBI:194354; formula C22H34O4, charge 0; SMILES CC(=O)O[C@@H]1C[C@@H]2C3=C(C(C)C)CC[C@]3(C)CC[C@@]2(C)[C@@H](O)C=C1CO
- A [hydrogen acceptor]: CHEBI:13193; formula R, charge 0; SMILES *
Right side:
- 11-O-acetylcyathin A3: CHEBI:194355; formula C22H32O4, charge 0; SMILES CC(=O)O[C@@H]1C[C@@H]2C3=C(C(C)C)CC[C@]3(C)CC[C@@]2(C)C(=O)C=C1CO
- AH2 [hydrogen donor]: CHEBI:17499; formula H2R, charge 0; SMILES [H]*[H]
Reaction SMILES (left to right): [H][C@]12C[C@@H](OC(C)=O)C(CO)=C[C@H](O)[C@]1(C)CC[C@@]1(C)CCC(C(C)C)=C12.*>>[H][C@]12C[C@@H](OC(C)=O)C(CO)=CC(=O)[C@]1(C)CC[C@@]1(C)CCC(C(C)C)=C12.[H]*[H]
Status: approved, chemically balanced.
Cross-references: MetaCyc RXN-23557

Enzymes curated in Swiss-Prot (1 proteins, 1 organisms):
- Hericium erinaceus (Lion's mane mushroom) (Hydnum erinaceus): eriH, Short-chain dehydrogenase/reductase eriH (A0A1V0QSC6; physiological direction left-to-right; experimental; PMID:31535864)

Literature: PMID:31535864
